A glycan

[Properties]
* Mass: 3334
* Composition: (Gal)4 (GlcNAc)5 (Man)3 (Neu5Ac)4

Name of this glycan: (Gal)4 (GlcNAc)5 (Man)3 (Neu5Ac)4
KEGG glycan G01087
